Regulon: NagC regulon
Organism: Vibrio salmonicida LFI1238
Source: RegPrecise 3
Regulator type: Transcription factor
Regulation mode: repressor (activator)
Size: 20 genes in 14 operons
Method: comparative genomics reconstruction; positions are relative to the first gene's start codon
Biological process: N-acetylglucosamine utilization
Effector: N-acetylglucosamine-6-phosphate
Regulator family: ROK
Regulator locus tag: VSAL_I0829
Regulog: NagC - Vibrionales

Regulated operons:
- VSAL_I0103. Site: CTTATTTTTAGTCGAAAAAAATA at -80 (score 5.4). Genes: VSAL_I0103: Putative BglB-family transcriptional antiterminator.
- gltA. Site: CTTTTTTTTCATCAAAAATATAA at -132 (score 5.2). Genes: gltA (VSAL_I0841): Citrate synthase (si) (EC 2.3.3.1).
- ompC. Sites: CCTTTTTTGTTATAAAAATTAAG at -342 (score 5); TTAATTTTGCAGAGCGAATTAAT at -145 (score 4.7). Genes: ompC (VSAL_I2182): Predicted OmpC-like chitoporin.
- VSAL_I1132. Site: CTTTTTTTTATATGTAAATTTAG at -283 (score 5.1). Genes: VSAL_I1132: Outer membrane protein.
- gapA-aldE. Site: GTTATTTTTTGATTTTAAACAAT at -124 (score 4.7). Genes: gapA (VSAL_I1849): NAD-dependent glyceraldehyde-3-phosphate dehydrogenase (EC 1.2.1.12); aldE (VSAL_I1848): Aldose 1-epimerase.
- nagE2. Site: GTTAATTTACAGCGCAAATAAAC at -160 (score 5). Genes: nagE2 (VSAL_II0721): PTS system, N-acetylglucosamine-specific IIA component (EC 2.7.1.69) / PTS system, N-acetylglucosamine-specific IIB component (EC 2.7.1.69) / PTS system, N-acetylglucosamine-specific IIC component (EC 2.7.1.69).
- pyrG-eno. Site: ATTGATTTGGAGCAAAAAATAAA at -135 (score 4.6). Genes: pyrG (VSAL_I2515): CTP synthase (EC 6.3.4.2); eno (VSAL_I2514): Enolase (EC 4.2.1.11).
- ptsH-ptsI-crr. Site: TTTATTTTTAGGTGTAAAATAAT at -217 (score 5.5). Genes: ptsH (VSAL_I2357): Phosphocarrier protein of PTS system; ptsI (VSAL_I2358): Phosphoenolpyruvate-protein phosphotransferase of PTS system (EC 2.7.3.9); crr (VSAL_I2359): PTS system, glucose-specific IIA component (EC 2.7.1.69).
- tfoX. Site: GTTAATTTTTACTTAGAAATAAC at -104 (score 5.2). Genes: tfoX (VSAL_I1982): DNA transformation protein TfoX.
- nagB. Site: CTTATTTTACAATGCGAATTAAC at -64 (score 5.4). Genes: nagB (VSAL_I2812): Glucosamine-6-phosphate deaminase (EC 3.5.99.6).
- nagA-nagC. Sites: TTAATTTCGCCCCGCAAATTAAA at -297 (score 4.5); TTTTTTTTGTATACTAAATTATA at -41 (score 4.8). Genes: nagA (VSAL_I0830): N-acetylglucosamine-6-phosphate deacetylase (EC 3.5.1.25); nagC (VSAL_I0829): N-acetylglucosamine-6P-responsive transcriptional repressor NagC, ROK family.
- pgk-fbaA. Site: ATTAATTTTCACCTTGAAAAAAG at -126 (score 5.1). Genes: pgk (VSAL_I0556): Phosphoglycerate kinase (EC 2.7.2.3); fbaA (VSAL_I0557): Fructose-bisphosphate aldolase class II (EC 4.1.2.13).
- nagE2. Sites: TTTAATTTGCGGGGCGAAATTAA at -127 (score 4.5); TTAATAACGAGTAGCGAAATAAG at -86 (score 3.6). Genes: nagE2 (VSAL_I0831): PTS system, N-acetylglucosamine-specific IIA component (EC 2.7.1.69) / PTS system, N-acetylglucosamine-specific IIB component (EC 2.7.1.69) / PTS system, N-acetylglucosamine-specific IIC component (EC 2.7.1.69).
- hex. Sites: TTTTTTTTGATTGCCAAATTTAA at -202 (score 4.1); TTTAATTTATACCGTGAATTATT at -137 (score 4.9). Genes: hex (VSAL_II0050): Beta-hexosaminidase (EC 3.2.1.52).
